Pathway figure: Proposed signaling pathway triggered by kaempferol in EJ cells
Paper: Kaempferol Attenuates ROS-Induced Hemolysis and the Molecular Mechanism of Its Induction of Apoptosis on Bladder Cancer. Ping Wu, et al. Molecules. 2018 Oct;23(10):2592. PMC6222750, Figure 6
Possible Homo sapiens genes, matched automatically to the figure's text: BID, BAD, BAX, ATM, CCND1
